Toll-like receptor signaling during ischemia–reperfusion injury
Cellular Stress Response and Immune Signaling in Retinal Ischemia–Reperfusion Injury. Gillipsie Minhas, et al. Front Immunol. 2016;7:444. PMC5075763, Figure 2

Toll-like receptor signaling during ischemia–reperfusion injury. Specific receptors, such as TLRs, are activated during ischemia–reperfusion through damage-associated molecular patterns (DAMPs), which activate downstream MAPK pathway and via different transcription factors such as NFκB and c-fos-c-jun, and translate different cell adhesion and inflammatory molecules, which causes inflammation. This pathway also acts through inflammasomes formation and through caspase 1 activation, which also results in inflammation.

Automatic matches of the figure's words to Homo sapiens gene names (unchecked): MAPK10, FOS, MAPK11, REL, MAPK13, MAPK3, MAPK8, MAPK9, MAPK1, JUN, MAPK12, RELA, MAPK14, NFKB1, RELB, NFKB2, IL1B
